L-glutamine degradation I

1 reaction in ModelSEED biochemistry, ordered through shared intermediates.

1. L-Glutamine amidohydrolase (rxn00189): H2O + L-Glutamine => NH3 + L-Glutamate. EC 3.5.1.2, 3.5.1.38, 6.3.5.4, 6.3.5.5; dG'0 -4.0 +/- 0.0 kcal/mol (openTECR)

Classes: L-glutamine Degradation; L-citrulline Biosynthesis; Other Amino Acid Biosynthesis; Amino Acid Biosynthesis; Proteinogenic Amino Acid Degradation; Amino Acid Degradation; Degradation/Utilization/Assimilation

Contained in: L-citrulline biosynthesis; superpathway of L-citrulline metabolism